Relations of Homo sapiens PLA2G10 in KEGG, through Pathway Commons
These relations were computed from reaction records, so a cited paper may support only one of the underlying steps.

PLA2G10 catalyses a step that follows the step catalysed by ACAA1; ACOT12; ACOT4; AWAT2; CPT1A; CPT1B; CPT1C; CPT2; DLAT; ELOVL6; GCAT; GNPNAT1; LRAT; PIGG; SOAT1.
PLA2G10 catalyses a step that precedes the step catalysed by AACS; AASDHPPT; ACAA1; ACER3; ALDH3A1; ALDH3A2; AWAT2; CPT1A; CPT1B; CPT1C; CPT2; DLAT; ELOVL6; GCAT; LRAT; SOAT1.